Possible Homo sapiens genes, matched automatically to the figure's text: BCR, NAPRT, HM13, PTPN5, BEX3, NMNAT1

Caption: Genomic reconstruction of NAD biosynthesis in Streptococcus spp. Schematic representation of NAD biosynthetic routes as revealed by the in silico genomic reconstruction of NAD metabolism, integrated with experimental mutant analysis and biochemical studies. Predicted enzymes are shown in squares, metabolites are indicated within large circles, and gene names are shown in parentheses. The small white circles indicate coregulated functional roles of the NiaR repressor, as described previously (). Nonpathogenic streptococcal species with an active nicotinamide riboside salvage pathway are listed in Table S2 in the supplemental material. Metabolites: IA, iminoaspartate; NmR, nicotinamide riboside. Enzymes and transporters: ASPOX, l-aspartate oxidase; QSYN, quinolinic acid synthetase; NaPRT, nicotinic acid phosphoribosyltransferase; NAM, nicotinamide deamidase; NADS, NAD synthetase; RNK, ribosyl nicotinamide kinase; NMNAT, NMN adenylyltransferase; PnuC, family of nicotinamide riboside transporters; NiaX, family of niacin transporters.
Paper: Quinolinate Salvage and Insights for Targeting NAD Biosynthesis in Group A Streptococci. Leonardo Sorci, et al. J Bacteriol. 2013 Feb;195(4):726-732. PMC3562111, F1
Pathway figure: Genomic reconstruction of NAD biosynthesis in Streptococcus spp
